CMP-3-deoxy-D-manno-octulosonate biosynthesis in Ectopseudomonas mendocina (strain ymp) (Pseudomonas mendocina)

Class: Nucleotide-sugar biosynthesis

Sub-pathway: CMP-3-deoxy-D-manno-octulosonate from 3-deoxy-D-manno-octulosonate and CTP
Step 1 of 1: 3-deoxy-manno-octulosonate cytidylyltransferase, gene kdsB (Pmen_1616), UniProt A4XSR4, EC 2.7.7.38
  3-deoxy-alpha-D-manno-oct-2-ulosonate + CTP = CMP-3-deoxy-beta-D-manno-octulosonate + diphosphate [RHEA:23448]
  Location: Cytoplasm
  Evidence for the pathway: by sequence model
